Events in order:
1. Molecular initiating event: Activation of metabotropic glutamate receptor [molecular level]
2. Molecular initiating event: Overactivation, NMDARs [cellular level]
3. Molecular initiating event: Inhibition GABAA receptor [molecular level]
4. Molecular initiating event: Inositol triphosphate receptor activation [molecular level]
5. Molecular initiating event: Opening, voltage-gated calcium channels [molecular level]
6. Key event: Increase, Cell membrane depolarization [cellular level]
7. Key event: Increased, Intracellular Calcium overload [cellular level]
8. Key event: Activation of calpain signalling [cellular level]
9. Key event: Increase, Mitochondrial dysfunction [cellular level]
10. Key event: Increase, Oxidative Stress [molecular level]
11. Key event: Proteasomal dysfunction [molecular level]
12. Key event: Mitochondrial Injury [cellular level]
13. Key event: Accumulation of misfolded proteins [cellular level]
14. Key event: Increase, Cytochrome c release [cellular level]
15. Key event: Endoplasmic reticulum stress [cellular level]
16. Key event: Unfolded Protein Response [molecular level]
17. Key event: Activation, caspases [cellular level]
18. Key event: Increase, Cell death [cellular level]
19. Adverse outcome: Parkinsonian motor deficits [individual level]

Causal links:
- Activation of metabotropic glutamate receptor -> Inositol triphosphate receptor activation (adjacent)
- Overactivation, NMDARs -> Increased, Intracellular Calcium overload (adjacent)
- Overactivation, NMDARs -> Increase, Cell membrane depolarization (adjacent)
- Inhibition GABAA receptor -> Increase, Cell membrane depolarization (adjacent)
- Inositol triphosphate receptor activation -> Increased, Intracellular Calcium overload (adjacent)
- Increase, Cell membrane depolarization -> Opening, voltage-gated calcium channels (adjacent)
- Opening, voltage-gated calcium channels -> Increased, Intracellular Calcium overload (adjacent)
- Increased, Intracellular Calcium overload -> Activation of calpain signalling (adjacent)
- Increased, Intracellular Calcium overload -> Endoplasmic reticulum stress (adjacent)
- Increased, Intracellular Calcium overload -> Increase, Mitochondrial dysfunction (adjacent)
- Activation of calpain signalling -> Increase, Cell death (adjacent)
- Increase, Mitochondrial dysfunction -> Proteasomal dysfunction (adjacent)
- Increase, Mitochondrial dysfunction -> Increase, Oxidative Stress (adjacent)
- Increase, Oxidative Stress -> Proteasomal dysfunction (adjacent)
- Increase, Oxidative Stress -> Accumulation of misfolded proteins (adjacent)
- Increase, Oxidative Stress -> Mitochondrial Injury (adjacent)
- Proteasomal dysfunction -> Accumulation of misfolded proteins (adjacent)
- Mitochondrial Injury -> Increase, Cytochrome c release (adjacent)
- Accumulation of misfolded proteins -> Endoplasmic reticulum stress (adjacent)
- Accumulation of misfolded proteins -> Activation, caspases (adjacent)
- Increase, Cytochrome c release -> Activation, caspases (adjacent)
- Endoplasmic reticulum stress -> Unfolded Protein Response (adjacent)
- Unfolded Protein Response -> Activation, caspases (adjacent)
- Activation, caspases -> Increase, Cell death (adjacent)
- Increase, Cell death -> Parkinsonian motor deficits (adjacent)

Name: Calcium overload in dopaminergic neurons of the substantia nigra leading to parkinsonian motor deficits
Adverse outcome pathway 464, AOP-Wiki. Short name: Calcium overload driven development of parkinsonian motor deficits

Regulatory relevance (Parkinsonian motor deficits):
Neurotoxic effects shall be carefully addressed and reported in routine required regulatory toxicological studies (acute toxicity studies,short-term toxicity studies, long term toxicity and carcinogenicity studies and reproductive toxicity studies). Regarding neurotoxicity in rodents, inclusion of neurotoxicity investigations in routine toxicology studies shall also be considered. For pesticide active substances the circumstances in which neurotoxicity studies should be performed are listed in Regulation (EU) No 283/2013:
Specific neurotoxicity studies in rodents shall be performed in case of one those following conditions:
- there is indication of neurotoxicity in routine toxicity studies carried out with the active substance;
- the active substance is a structurally related to known neurotoxic compound;
- the active substance has a neurotoxic mode of pesticidal action.
As a result, specific neurotoxicity studies are not routinely required for all pesticide active substances. Specific neurotoxicity testing becomes obligatory only if neurotoxicity has been observed during histopathological evaluation or in case of structural analogy with a known neurotoxic compound. Motor activity should be measured once in short-term repeated dose toxicity studies (OECD 407, 408 and 422) and several times in specific neurotoxicity studies (OECD 424, OECD 426 and cohort 2 of OECD 443). However, this is not a requirement in chronic toxicity studies unless neurotoxic effects have been reported in the shorter studies. The same test (measures horizontal and/or vertical movements in a test chamber) is implemented in both routine studies and neurotoxicity studies. Coordination and balance are evaluated by rotation or rotarod or pole tests, and gait abnormalities by forepaw stride length test. Those tests are not required by any repeated dose toxicity OECD guidelines and they can be optionally incorporated in the design of neurotoxicity studies OECD 424 and OECD 426.
Although motor deficits is the AO in this AOP, degeneration of DA neurons, is also considered an adverse effect in the regulatory framework, even in the absence of clear clinical symptoms or motor deficits. Morphological assessment of brain structures is a standard requirement in the regulatory toxicological studies supporting the risk assessment of chemical substances and it is a regulatory expectation that the anatomical structures belonging to the nigrostriatal pathway would be included and evaluated as part of the standard evaluation of the brain. Treatment related neuronal degeneration, when occurring as a consequence of the treatment, is generally dose-dependent in incidence and severity. However, if not accompanied by clinical signs or behavioral changes indicative of central nervous system pathology, minimal loss of DA neurons would likely remain undetected in the standard histological evaluation, due to the presence of non DA neurons or as a consequence of the subjectivity of non-quantifiable analysis, unless specific markers are used. As multiple forms of perturbation can affect the neurons, some changes are potentially still reversible (e.g. loss of TH or DA) and irreversibility should be confirmed as part of the assessment. It is then important to apply a sensitive and appropriate method (Switzer 2000) and evaluation of the phenotypic markers in the striatum and in the SNpc should be always performed as a minimum standard (Minnema et al., 2014) when investigating perturbation of the nigrostriatal pathway. It should additionally consider that rat is likely to be a poor model to capture this kind of hazard, as demonstrated by the poor sensitivity of rat to MPTP or related compounds and this should be taken into account for the design and interpretation of the studies.
Dissimilarities of chemical induced animal models to human disease are also important and should be carefully weighted when considering the duration and schedule of the study/treatment. Differently from the human disease, with the MPTP animal model, the damage occurs rapidly, is hardly progressive, is little age-dependent and formation of Lewy bodies is sometime not occurring (Efremova et al., 2015). Therefore, for different animals models, the standard 90 days toxicity study could not match with the chronic and progressive characteristics of the human disease and compensatory changes influencing DA metabolism and turnover and protein catabolism can occur during the treatment period with an impact on the time of onset of the lesion (Ossowska et al., 2005).

Known modulating factors:
Modulating Factor (MF) | Influence or Outcome | KER(s) involved
| |